Ceramide phosphoethanolamine (d16:0)
====================================

SwissLipids class SLM:000399788.
Abbreviation: PE-Cer(d16:0)
Synonyms: N-acylhexadecasphinganine-1-phosphoethanolamine
Parent class: Ceramide phosphoethanolamine
Formula: C19H40N2O6PR
SMILES: CCCCCCCCCCCCC[C@@H](O)[C@H](COP([O-])(=O)OCC[NH3+])NC([*])=O
ChEBI: CHEBI:82906
Lipid structures in the class: 85